MNXR161096: Phospholipid: diacylglycerol acyltransferase (20:5(5Z,8Z,11Z,14Z,17Z)/20:5(5Z,8Z,11Z,14Z,17Z)/20:4(5Z,8Z,11Z,14Z))

Reaction: 1,2-Diacyl-sn-glycerol(20:5(5Z,8Z,11Z,14Z,17Z)/20:5(5Z,8Z,11Z,14Z,17Z)) + Phosphatidylethanolamine(18:1(9Z)/20:4(5Z,8Z,11Z,14Z)) = Triacylglycerol (20:5(5Z,8Z,11Z,14Z,17Z)/20:5(5Z,8Z,11Z,14Z,17Z)/20:4(5Z,8Z,11Z,14Z)) + 1-Oleoylglycerophosphoethanolamine (Delta 9)
Not balanced or not checked.
Compounds:
- 1,2-Diacyl-sn-glycerol(20:5(5Z,8Z,11Z,14Z,17Z)/20:5(5Z,8Z,11Z,14Z,17Z)) (MNXM1091561; biggM:12dgr205n3)
- Phosphatidylethanolamine(18:1(9Z)/20:4(5Z,8Z,11Z,14Z)) (MNXM1093882; biggM:pe1819Z204n6)
- Triacylglycerol (20:5(5Z,8Z,11Z,14Z,17Z)/20:5(5Z,8Z,11Z,14Z,17Z)/20:4(5Z,8Z,11Z,14Z)) (MNXM1094231; biggM:tag205n3205n3204n6)
- 1-Oleoylglycerophosphoethanolamine (Delta 9) (MNXM9584; biggM:peole_hs), C23H46NO7P, charge 0, SMILES CCCCCCCC/C=C/CCCCCCCC(=O)OCC(O)COP(=O)(O)OCCN

The same reaction in each source database:
- BiGG PLDAGAT_EPA_EPA_ARA_PE_14_c (Phospholipid: diacylglycerol acyltransferase (20:5(5Z,8Z,11Z,14Z,17Z)/20:5(5Z,8Z,11Z,14Z,17Z)/20:4(5Z,8Z,11Z,14Z))): 1-Acyl-sn-glycero-3-phosphoethanolamine (n-C18:1) + Triacylglycerol (20:5(5Z,8Z,11Z,14Z,17Z)/20:5(5Z,8Z,11Z,14Z,17Z)/20:4(5Z,8Z,11Z,14Z)) = 1,2-Diacyl-sn-glycerol(20:5(5Z,8Z,11Z,14Z,17Z)/20:5(5Z,8Z,11Z,14Z,17Z)) + Phosphatidylethanolamine(18:1(9Z)/20:4(5Z,8Z,11Z,14Z))
